A mathematical model (Homo sapiens)

Compartments: compartment (size 1)

Species
- VIIa-TF: symbol VIIa_TF; initial 0; fixed; NCIT:C16570; NCIT:C17197
- VII-TF: symbol VII_TF; initial 0; fixed; NCIT:C16570; NCIT:C17197
- TF: initial 0.005; fixed; NCIT:C17197
- VIIa: initial 0.1; fixed; NCIT:C16570
- VII: initial 10; fixed; NCIT:C16570
- IXa: initial 0; fixed; NCIT:C28482
- IX: initial 90; fixed; NCIT:C28482
- Xa: initial 0; fixed; NCIT:C76142
- X: initial 170; fixed; NCIT:C76142
- IIa: initial 0; fixed; CHEBI:9574
- II: initial 1400; fixed; CHEBI:9574
- fibrin: initial 0; fixed; NCIT:C32598
- fibrinogen: initial 7600; fixed; NCIT:C25736
- VIIIa: initial 0; fixed; NCIT:C16571
- VIII: initial 0.7; fixed; NCIT:C16571
- Va: initial 0; fixed; NCIT:C91335
- V: initial 0; fixed; NCIT:C91335
- XIa: initial 0; fixed
- XI: initial 30; fixed
- AT-III: symbol AT_III; initial 3400; fixed; NCIT:C136824
- TFPI: initial 2.5; fixed; NCIT:C97260
- Xa-TFPI: symbol Xa_TFPI; initial 0; fixed; NCIT:C76142; NCIT:C97260
- APC: initial 0; fixed; NCIT:C87607
- PC: initial 60; fixed; NCIT:C87607
- VIIa-TF^F: symbol VIIa_TF_F; initial 0; fixed; NCIT:C17197; NCIT:C16570
- Xa-VIIa-TF: symbol Xa_VIIa_TF; initial 0; fixed; NCIT:C16570; NCIT:C76142; NCIT:C17197
- IXa^B^F: symbol IXa_B_F; initial 0; fixed; NCIT:C28482
- VIIIa^B^F: symbol VIIIa_B_F; initial 0; fixed; NCIT:C16571
- Xa-Va^b: symbol Xa_Va_b; initial 0; fixed; NCIT:C91335; NCIT:C76142
- Xa^F: symbol Xa_F; initial 0; fixed; NCIT:C76142
- X^B: symbol X_B; initial 0.141353; fixed; NCIT:C76142
- IIa^F: symbol IIa_F; initial 0; fixed; CHEBI:9574
- II^B: symbol II_B; initial 0.79257; fixed; CHEBI:9574
- Va^B: symbol Va_B; initial 0; fixed; NCIT:C91335
- Va^B^F: symbol Va_B_F; initial 0; fixed; NCIT:C91335
- alpha2-macroglobulin: symbol alpha2_macroglobulin; initial 3000; NCIT:C105924
- alpha1-antitrypsin: symbol alpha1_antitrypsin; initial 40000; NCIT:C105012
- alpha2-antiplasmin: symbol alpha2_antiplasmin; initial 1100; NCIT:C129263
- heparin-cofactor2: symbol heparin_cofactor2; initial 1400; NCIT:C113637
- ProteinC-Inhibitor: symbol ProteinC_Inhibitor; initial 88; NCIT:C17324
- C1-inhibitor: symbol C1_inhibitor; initial 1700; NCIT:C87730
- ProteinS-inhibitor: symbol ProteinS_inhibitor; initial 346; NCIT:C17324
- Phospholipid: initial 7.5e-05; CHEBI:16247

Rules and equations
- X_B = X * Phospholipid * n25 / (K25 * (1 + X / K25 + II / K26))
- VIIIa_B_F = VIIIa * Phospholipid * n21 / ((K21 + VIIIa) * (1 + X_B / (Phospholipid * K10) * (1 + ProteinS_inhibitor / K22)))
- IIa_F = IIa / (1 + (fibrin + fibrinogen) / K14)
- II_B = II * Phospholipid * n25 / (K26 * (1 + X / K25 + II / K26))
- Va_B = Va * Phospholipid * n27 / (K27 + Va)
- Xa_Va_b = Xa * Va_B / (K23 * (1 + ProteinS_inhibitor / K24 + Xa / K23) + Va_B)
- Xa_F = Xa - Xa_Va_b
- VIIa_TF_F = VIIa_TF / (1 + IX / K04 + X / K06)
- Xa_VIIa_TF = k06 / (K06 * k_19) * X * VIIa_TF_F
- IXa_B_F = IXa * Phospholipid * n20 / (K20 + IXa)
- Va_B_F = Va_B - Xa_Va_b
- Fibrin_uM = fibrin / 1000
- d(VIIa_TF)/dt = k01 * VIIa * TF - k_01 * VIIa_TF_F + k02 * VII_TF * IIa_F + k03 * VII_TF * Xa_F - h01 * VIIa_TF_F * Xa_TFPI - h02 * Xa_VIIa_TF * TFPI
- d(VII_TF)/dt = k01 * VII * TF - k_01 * VII_TF - k02 * VII_TF * IIa_F - k03 * VII_TF * Xa_F
- d(TF)/dt = -(k01 * VIIa * TF - k_01 * VIIa_TF_F) - (k01 * VII * TF - k_01 * VII_TF)
- d(VIIa)/dt = -(k01 * VIIa * TF - k_01 * VIIa_TF_F) + k02 * VII * IIa_F
- d(VII)/dt = -(k01 * VII * TF - k_01 * VII_TF) - k02 * VII * IIa_F
- d(IXa)/dt = k04 / K04 * IX * VIIa_TF_F + k05 * IX * XIa / (K05 + IX) - h03 * Xa_TFPI * IXa
- d(IX)/dt = (-k04 / K04) * IX * VIIa_TF_F - k05 * IX * XIa / (K05 + IX)
- d(Xa)/dt = k06 / K06 * X * VIIa_TF_F + k07 * IXa_B_F * X_B / (Phospholipid * K07) + k08 * IXa_B_F * VIIIa_B_F * X_B / (Phospholipid^2 * K09 * k08) - (k11 * Xa_F * TFPI - k_11 * Xa_TFPI) - (h04 * AT_III + h05 * alpha2_macroglobulin + h06 * alpha1_antitrypsin + h07 * ProteinC_Inhibitor) * Xa_F - h08 * AT_III * Xa_Va_b
- d(X)/dt = (-k06 / K06) * X * VIIa_TF_F - k07 * IXa_B_F * X_B / (Phospholipid * K07) - k08 * IXa_B_F * VIIIa_B_F * X_B / (Phospholipid^2 * K09 * k08)
- d(IIa)/dt = k12 * Phospholipid * Xa_F * II + k13 * Xa_Va_b * II_B / Phospholipid - (h09 * AT_III + h10 * alpha2_macroglobulin + h11 * alpha1_antitrypsin + h12 * ProteinC_Inhibitor + h13 * heparin_cofactor2) * IIa_F
- d(II)/dt = (-k12) * Phospholipid * Xa_F * II - k13 * Xa_Va_b * II_B / Phospholipid
- d(fibrin)/dt = k14 / K14 * fibrinogen * IIa_F
- d(fibrinogen)/dt = (-k14 / K14) * fibrinogen * IIa_F
- d(VIIIa)/dt = k15 * VIII * IIa_F / (K15 + IIa_F) - h14 * VIIIa
- d(VIII)/dt = (-k15) * VIII * IIa_F / (K15 + IIa_F)
- d(Va)/dt = k16 * V * IIa_F / (K16 + IIa_F) - h15 * APC * Va_B_F
- d(V)/dt = (-k16) * V * IIa_F / (K16 + IIa_F)
- d(XIa)/dt = k17 * Phospholipid * XI * IIa_F - (h16 * AT_III + h17 * alpha2_antiplasmin + h18 * alpha1_antitrypsin + h19 * ProteinC_Inhibitor + h20 * C1_inhibitor) * XIa
- d(XI)/dt = (-k17) * Phospholipid * XI * IIa_F
- d(AT_III)/dt = (-(h03 * IXa + h04 * Xa_F + h08 * Xa_Va_b + h09 * IIa_F + h16 * XIa)) * AT_III
- d(TFPI)/dt = -(k11 * Xa_F * TFPI - k_11 * Xa_TFPI) - h02 * Xa_VIIa_TF * TFPI
- d(Xa_TFPI)/dt = k11 * Xa_F * TFPI - k_11 * Xa_TFPI - h01 * VIIa_TF_F * Xa_TFPI
- d(APC)/dt = k18 * PC * IIa_F - (h21 * alpha2_macroglobulin + h22 * alpha2_antiplasmin + h23 * alpha1_antitrypsin + h24 * ProteinC_Inhibitor) * APC
- d(PC)/dt = (-k18) * PC * IIa_F

Parameters
k01 = 4.2; k_01 = 1.1; k02 = 0.0014; k03 = 0.4; k04 = 15; K04 = 210; k05 = 5.8; K05 = 200; k06 = 435; K06 = 238; k07 = 0.06; K07 = 230
k08 = 6350; K08 = 1216; K09 = 278; K10 = 1655; k11 = 0.052; k_11 = 0.02; k12 = 45; k13 = 1.44; k14 = 5040; K14 = 7200; k15 = 54; K15 = 147
k16 = 14; K16 = 71.7; k17 = 0.03; k18 = 2e-05; k_19 = 770; n20 = 260; K20 = 2.57; n21 = 750; K21 = 1.5; K22 = 150; K23 = 0.118; K24 = 200
n25 = 16000; K25 = 320; K26 = 470; n27 = 2700; K27 = 2.9; h01 = 0.44; h02 = 6; h03 = 8.2e-06; h04 = 0.00015; h05 = 4e-05; h06 = 1.36e-05; h07 = 0.0012
h08 = 2.2e-05; h09 = 0.00041; h10 = 0.0001; h11 = 3e-06; h12 = 0.00037; h13 = 6.3e-05; h14 = 0.35; h15 = 7.7; h16 = 1.9e-05; h17 = 2.6e-05; h18 = 6e-06; h19 = 0.0054
h20 = 0.00014; h21 = 6e-06; h22 = 6e-06; h23 = 7e-07; h24 = 0.00039; quantity = 0

This is Panteleev2010 - Blood Coagulation: Full Model (BioModels BIOMD0000000740).

Organism: Homo sapiens
Publication: PMID 20441738
Annotated as: GO:0007596